EC 6.2.1.22, [citrate (pro-3S)-lyase] ligase (SABIO-RK enzyme)
Other names: acetate:[citrate-(pro-3S)-lyase](thiol-form) ligase (AMP-forming); citrate lyase ligase; citrate lyase synthetase; acetate: SH-[acyl-carrier-protein] enzyme ligase (AMP); acetate:HS-citrate lyase ligase; acetate:citrate-(pro-3S)-lyase(thiol-form) ligase (AMP-forming)
Class: Ligases > Forming carbon-sulfur bonds > Acid--thiol ligases

Reactions measured:
- ATP + Acetate + Citrate (pro-3S)-lyase (thiol form) <-> Diphosphate + AMP + Citrate (pro-3S)-lyase (acetyl form)